MNXR99863: Glycerol-3-phosphate: acyl-coa acyltransferase (18:1(9Z))

Reaction: 1-octadec-9-enoyl-sn-glycerol 3-phosphate + CoA = sn-glycerol 3-phosphate + (9Z)-octadecenoyl-coa
Not balanced or not checked.
Compounds:
- 1-octadec-9-enoyl-sn-glycerol 3-phosphate (MNXM145555; biggM:1odec9eg3p)
- CoA (MNXM727276; chebi:57287), C21H32N7O16P3S, charge -4, SMILES CC(C)(COP(=O)([O-])OP(=O)([O-])OC[C@H]1O[C@@H](N2C=NC3=C2N=CN=C3N)[C@H](O)[C@@H]1OP(=O)([O-])[O-])[C@@H](O)C(=O)NCCC(=O)NCCS
- sn-glycerol 3-phosphate (MNXM66; chebi:57597), C3H7O6P, charge -2, SMILES O=P([O-])([O-])OC[C@H](O)CO
- (9Z)-octadecenoyl-coa (MNXM728573; biggM:ocdce9coa)

The same reaction in each source database:
- BiGG G3PAT1819Z (Glycerol-3-phosphate: acyl-coa acyltransferase (18:1(9Z))): Coenzyme A + 1-octadec-9-enoyl-sn-glycerol 3-phosphate = Glycerol 3-phosphate + (9Z)-octadecenoyl-coa
